MNXR194543: reaction in the MetaNetX namespace

Reaction: kynurenate (MNXM1113) + (2S)-2-aminobutanoate (MNXM17054) + H2O (WATER) = 2-oxobutanoate (MNXM159) + L-kynurenine (MNXM733142)
Mass and charge balanced.

The same reaction in each source database:
- Rhea 66044: 2-oxobutanoate + L-kynurenine = (2S)-2-aminobutanoate + kynurenate + H2O
